Regulated entity: PCSK2
Type: protein
Organism: Homo sapiens
Identifier: P16519
Protein name: Neuroendocrine convertase 2

Curated causal relations that act on it:
EGR1 (Early growth response protein 1) increases the expression of PCSK2 by transcriptional regulation (indirect).
  Evidence (PMID 9359835; Homo sapiens): we show that the transcription factor EGR-1 interacts with two distinct elements within the proximal human PC2 promoter region. Transfection experiments also demonstrate that EGR-1 is able to enhance PC2 promoter activity.